Pathway figure: Ursodeoxycholic acid (UDCA)-induced apoptosis in DU145 human prostate cancer cells
Paper: Ursodeoxycholic Acid Induces Death Receptor-mediated Apoptosis in Prostate Cancer Cells. Won Sup Lee, et al. J Cancer Prev. 2017 Mar;22(1):16-21. PMC5380185, F5
Candidate Homo sapiens genes, from OCR of the figure and alias matching: PARP11, PARP6, PARP14, TNFSF10, PARP12, PARP8, PARP16, PARP4, TIPARP, BCL2L1, TNFRSF10B, PARP2, TNKS2, BAX, PARP1, PARP3, PARP15, PARP9, TNFRSF10A, TNKS, PARP10

Caption: Schematic representation of ursodeoxycholic acid (UDCA)-induced apoptosis in DU145 human prostate cancer cells. The apoptosis was triggered through extrinsic pathway by up-regulating tumor necrosis factor-related apoptosis-inducing ligand (TRAIL) receptor, death receptor 4 (DR4) and death receptor 5 (DR5). As well as through intrinsic pathway by modulating Bax and Bcl-xL levels and cytochrome c release (→ indicates activation, ⇢ indicates indirect or multiple pathways, ↑ indicates up-regulation, and ↓ indicates down-regulation).
